Relations of Homo sapiens RPL19P12 in Comparative Toxicogenomics Database, through Pathway Commons

RPL19P12 is affected by chloropicrin [PMID 26352163]; sunitinib [PMID 31533062].